Protein: BTK (Bruton tyrosine kinase)
Organism: Homo sapiens
Source: PhosphoSitePlus regulatory sites
Protein type: EC 2.7.10.2; KINASE; Kinase, protein; Protein kinase, TK; Protein kinase, tyrosine (non-receptor)
UniProt: Q06187

Modified sites with a known effect (4):
- S51 phosphorylation: FERGRRGsKKGSIDV | domain PH | function: protein degradation; molecular association, regulation; ubiquitination; intracellular localization; phosphorylation | process: signaling pathway regulation | protein binding: 14-3-3 zeta (induced) | note: induces tyrosine phosphorylation and BCR signaling | PMID 23754751
- Y223 phosphorylation: LKKVVALyDYMPMNA | domain SH3_1 | function: phosphorylation; enzymatic activity, induced | process: carcinogenesis, induced; cell growth, induced; cell adhesion, induced; cell growth, altered | note: BTK*/Y223F mutant showed increased transformation, as compared to BTK*. | PMID 14597636; 34162728; 37197664; 37735104; 37989777; 8630736
- T495 phosphorylation: EMRHRFQtQQLLEMC | domain PK_Tyr_Ser-Thr | function: protein degradation; molecular association, regulation; ubiquitination; intracellular localization; phosphorylation | process: signaling pathway regulation | protein binding: 14-3-3 zeta (induced) | note: induces tyrosine phosphorylation and BCR signaling | PMID 23754751
- Y551 phosphorylation: RYVLDDEyTSSVGSK | domain PK_Tyr_Ser-Thr | function: activity, induced; molecular association, regulation; intracellular localization; enzymatic activity, induced | process: signaling pathway regulation | protein binding: Hck (induced); BLNK (induced) | note: Induce calcium signaling; regulates  B cell receptor (BCR) signaling; Ca mobilization induced | PMID 11226282; 11413148; 14597636; 17264076; 21482705; 21659545; 35639855; 37175486; 37197664; 8629002
